Causal activity model. Organism: Homo sapiens.

1. chemokine activity, enabled by CCL7 [PMID 10072545]
   input: CCR1 [PMID 38417634]
   occurs in: extracellular region [PMID 7916328]
   part of: positive regulation of inflammatory response [PMID 38417634]
   directly positively regulates (+) step 2 (CCR1 C-C chemokine receptor activity) [PMID 10072545]
2. C-C chemokine receptor activity, enabled by CCR1 [PMID 10734056]
   occurs in: plasma membrane [PMID 10660125]
   part of: positive regulation of inflammatory response [PMID 38417634]
   indirectly positively regulates (+) step 3 (MAP3K7 MAP kinase activity) [PMID 10734056]
3. MAP kinase activity, enabled by MAP3K7 [PMID 11865055]
   input: IKBKB [PMID 11460167]
   occurs in: cytoplasm [PMID 12242293]
   part of: canonical NF-kappaB signal transduction [PMID 10882101]
   directly positively regulates (+) step 4 (IKBKB IkappaB kinase activity) [PMID 11865055]
4. IkappaB kinase activity, enabled by IKBKB [PMID 9346484]
   input: NFKBIA [PMID 9346484]
   occurs in: cytoplasm [PMID 9804806]
   part of: canonical NF-kappaB signal transduction (part of negative regulation of cytokine production involved in inflammatory response) [PMID 9346484]
   directly negatively regulates (-) step 5 (NFKBIA protein sequestering activity) [PMID 9346484]
5. protein sequestering activity, enabled by NFKBIA [PMID 1493333]
   input: RELA [PMID 1493333]; NFKB1 [PMID 1493333]
   occurs in: cytoplasm [PMID 1493333]
   part of: canonical NF-kappaB signal transduction (part of negative regulation of cytokine production involved in inflammatory response) [PMID 25038658]
   directly negatively regulates (-) step 7 (NFKB1 DNA-binding transcription factor activity) [PMID 1493333]; step 6 (RELA DNA-binding transcription factor activity) [PMID 1493333]
6. DNA-binding transcription factor activity, enabled by RELA [PMID 12048232]
   occurs in: chromatin [PMID 8413223]
   part of: canonical NF-kappaB signal transduction (part of negative regulation of cytokine production involved in inflammatory response) [PMID 1406630]
   indirectly positively regulates (+) step 8 (IL1B cytokine activity) [PMID 12048232]
7. DNA-binding transcription factor activity, enabled by NFKB1 [PMID 17426251]
   occurs in: chromatin [PMID 8413223]
   part of: canonical NF-kappaB signal transduction (part of negative regulation of cytokine production involved in inflammatory response) [PMID 34721373]
   indirectly positively regulates (+) step 8 (IL1B cytokine activity) [PMID 17426251]
8. cytokine activity, enabled by IL1B [PMID 28331908]
   occurs in: extracellular region [PMID 33377178]
   part of: inflammatory response [PMID 10748004]

Gene products: CCL7, CCR1, IKBKB, IL1B, MAP3K7, NFKB1, NFKBIA, RELA

Model: CCL7-CRR1 signaling leading to canonical NF-kappa activation in macrophages (Human).